Reactions and enzymes of one metabolic pathway
- sulfoquinovosidase (EC 3.2.1.199) [Escherichia coli K-12 yihQ]: an 6-sulfo-alpha-D-quinovosyl diacylglycerol + H2O = 6-sulfo-D-quinovose + a 1,2-diacylglycerol
   note: natural substrates, generic
   ids: MetaCyc RXN-17700; BRENDA BR51776
- sulfoquinovosidase (EC 3.2.1.199) [Escherichia coli K-12 yihQ]: 3-(6-sulfo-alpha-D-quinovosyl)-sn-glycerol + H2O = 6-sulfo-alpha-D-quinovose + glycerol
   note: natural substrates
   ids: MetaCyc RXN-17701
Gene names in square brackets are Swiss-Prot proteins with that EC number.

Pathway: sulfoquinovosyl diacylglycerides and sulfoquinovosyl glycerol degradation (MetaCyc pathway; reactions matched in BKMS-react)